MNXR169488: mycolipanoate synthase

Reaction: holo-[mycolipanoate synthase] (MNXM1090486) + 3 (S)-methylmalonyl-CoA (MNXM1107904) + a long-chain fatty acyl-CoA (MNXM146118) + 6 NADPH (MNXM738702) = long-chain mycolipanoyl-[mycolipanoate synthase] (MNXM1090487) + 3 CO2 (MNXM13) + 6 NADP(+) (MNXM5) + 4 CoA (MNXM727276) + 3 H2O (WATER)
Not balanced or not checked.
EC numbers: 2.3.1.252 (mycolipanoate synthase)

The same reaction in each source database:
- Rhea 50344: holo-[mycolipanoate synthase] + a long-chain fatty acyl-CoA + 3 (S)-methylmalonyl-CoA + 6 NADPH + 9 H(+) = long-chain mycolipanoyl-[mycolipanoate synthase] + 3 CO2 + 6 NADP(+) + 4 CoA + 3 H2O
